MNXR105353: 4-Nitrophenyl phosphate phosphohydrolase gamma-Hexachlorocyclohexane degradation

Reaction: H(+) + 4-nitrophenol + phosphate = 4-nitrophenyl phosphate + H2O
Mass and charge balanced.
Compounds:
- H(+) (MNXM1; mnx:PROTON), H, charge 1, SMILES [H+]
- 4-nitrophenol (MNXM526; chebi:57917), C6H4NO3, charge -1, SMILES O=[N+]([O-])C1=CC=C([O-])C=C1
- phosphate (MNXM9; chebi:43474), HO4P, charge -2, SMILES [H]OP(=O)([O-])[O-]
- 4-nitrophenyl phosphate (MNXM3867; chebi:61146), C6H4NO6P, charge -2, SMILES O=[N+]([O-])C1=CC=C(OP(=O)([O-])[O-])C=C1
- H2O (WATER; mnx:WATER), H2O, charge 0, SMILES [H]O[H]
EC numbers: 3.1.3; 3.1.3.1 (alkaline phosphatase); 3.1.3.16 (protein-serine/threonine phosphatase); 3.1.3.2 (acid phosphatase); 3.1.3.23 (sugar-phosphatase); 3.1.3.25 (inositol-phosphate phosphatase); 3.1.3.29 (N-acylneuraminate-9-phosphatase); 3.1.3.31 (Deleted entry); 3.1.3.36 (phosphoinositide 5-phosphatase); 3.1.3.41 (4-nitrophenylphosphatase); 3.1.3.43 ([pyruvate dehydrogenase (acetyl-transferring)]-phosphatase); 3.1.3.48 (protein-tyrosine-phosphatase); 3.1.3.5 (5'-nucleotidase); 3.1.3.74 (pyridoxal phosphatase); 3.1.3.76 (lipid-phosphate phosphatase); 3.1.4.4 (phospholipase D); 3.6.1.7 (acylphosphatase); 5.4.2.6 (beta-phosphoglucomutase)

The same reaction in each source database:
- BiGG r0587 (4-Nitrophenyl phosphate phosphohydrolase gamma-Hexachlorocyclohexane degradation): Phosphate + 4-Nitrophenol = H2O H2O + 4-nitrophenyl phosphate(2-)
- KEGG R03024 (4-nitrophenyl phosphate phosphohydrolase): 4-Nitrophenyl phosphate + H2O <=> 4-Nitrophenol + Orthophosphate
- MetaCyc 4-NITROPHENYLPHOSPHATASE-RXN: 4-nitrophenyl phosphate + H2O => 4-nitrophenol + phosphate + H+
- Rhea 21664: 4-nitrophenyl phosphate + H2O = 4-nitrophenol + phosphate + H(+)
- SABIO-RK 2874: H2O + 4-Nitrophenyl phosphate = Phosphate + p-Nitrophenol
- ModelSEED rxn02166 (4-Nitrophenyl phosphate phosphohydrolase; 4-nitrophenylphosphatase; 4-nitrophenylphosphate phosphohydrolase; Ecto-p-nitrophenyl phosphatase; K-pNPPase; NPPase; PNPPase; R03024; nitrophenyl phosphatase; p-nitrophenylphosphatase; p-nitrophenylphosphate phosphohydrolase; para-nitrophenyl phosphatase): H2O + 4-Nitrophenyl phosphate = Phosphate + PNP
- ModelSEED rxn27618 (4-nitrophenylphosphatase; 4-NITROPHENYLPHOSPHATASE-RXN.d; 4-Nitrophenyl phosphate phosphohydrolase; 4-nitrophenylphosphate phosphohydrolase; Ecto-p-nitrophenyl phosphatase; K-pNPPase; NPPase; PNPPase; nitrophenyl phosphatase; p-nitrophenylphosphatase; p-nitrophenylphosphate phosphohydrolase; para-nitrophenyl phosphatase): H2O + 4-Nitrophenyl phosphate = Phosphate + PNP
- VMH r0587: Water + 4-nitrophenyl phosphate(2-) => 4-nitrophenolate + hydrogenphosphate
